Organism: Brucella abortus biovar 1 (strain 9-941)

Member: tRNA (guanine-N(7)-)-methyltransferase, gene trmB (BruAb1_2134), UniProt Q57AA4, EC 2.1.1.33
  guanosine(46) in tRNA + S-adenosyl-L-methionine = N(7)-methylguanosine(46) in tRNA + S-adenosyl-L-homocysteine [RHEA:42708]
  Function: Catalyzes the formation of N(7)-methylguanine at position 46 (m7G46) in tRNA.
  Evidence for the pathway: by sequence model

Pathway: N(7)-methylguanine-tRNA biosynthesis (trna modification) in Brucella abortus biovar 1 (strain 9-941).
